Organism: Oryza sativa subsp. japonica (Rice)

Sub-pathway: 2-hydroxy-3-oxobutyl phosphate from D-ribulose 5-phosphate
Step 1 of 1: Probable bifunctional riboflavin biosynthesis protein RIBA 1, chloroplastic, gene RIBA1 (Os08g0481950), UniProt Q6Z234, EC 4.1.99.12, 3.5.4.25
  D-ribulose 5-phosphate = (2S)-2-hydroxy-3-oxobutyl phosphate + formate + H(+) [RHEA:18457]
  GTP + 4 H2O = 2,5-diamino-6-hydroxy-4-(5-phosphoribosylamino)-pyrimidine + formate + 2 phosphate + 3 H(+) [RHEA:23704]
  Cofactors: Mg(2+), Mn(2+), Zn(2+)
  Location: Plastid, chloroplast
  Function: Involved in riboflavin biosynthesis. Catalyzes both the conversion of D-ribulose 5-phosphate to formate and 3,4-dihydroxy-2-butanone 4-phosphate and the conversion of GTP to 2,5-diamino-6-ribosylamino-4(3H)-pyrimidinone 5'-phosphate (DARP), formate and pyrophosphate (By similarity).
Step 1 of 1: Probable bifunctional riboflavin biosynthesis protein RIBA 2, chloroplastic, gene RIBA2 (Os02g0572400), UniProt Q0E079, EC 4.1.99.12, 3.5.4.25
  D-ribulose 5-phosphate = (2S)-2-hydroxy-3-oxobutyl phosphate + formate + H(+) [RHEA:18457]
  GTP + 4 H2O = 2,5-diamino-6-hydroxy-4-(5-phosphoribosylamino)-pyrimidine + formate + 2 phosphate + 3 H(+) [RHEA:23704]
  Cofactors: Mg(2+), Mn(2+), Zn(2+)
  Location: Plastid, chloroplast

Sub-pathway: 5-amino-6-(D-ribitylamino)uracil from GTP
Step 1 of 4: Probable bifunctional riboflavin biosynthesis protein RIBA 1, chloroplastic, gene RIBA1 (Os08g0481950), UniProt Q6Z234, EC 4.1.99.12, 3.5.4.25
  D-ribulose 5-phosphate = (2S)-2-hydroxy-3-oxobutyl phosphate + formate + H(+) [RHEA:18457]
  GTP + 4 H2O = 2,5-diamino-6-hydroxy-4-(5-phosphoribosylamino)-pyrimidine + formate + 2 phosphate + 3 H(+) [RHEA:23704]
  Cofactors: Mg(2+), Mn(2+), Zn(2+)
  Location: Plastid, chloroplast
Step 1 of 4: Probable bifunctional riboflavin biosynthesis protein RIBA 2, chloroplastic, gene RIBA2 (Os02g0572400), UniProt Q0E079, EC 4.1.99.12, 3.5.4.25
  D-ribulose 5-phosphate = (2S)-2-hydroxy-3-oxobutyl phosphate + formate + H(+) [RHEA:18457]
  GTP + 4 H2O = 2,5-diamino-6-hydroxy-4-(5-phosphoribosylamino)-pyrimidine + formate + 2 phosphate + 3 H(+) [RHEA:23704]
  Cofactors: Mg(2+), Mn(2+), Zn(2+)
  Location: Plastid, chloroplast
Step 1 of 4: Probable monofunctional riboflavin biosynthesis protein RIBA 3, chloroplastic, gene RIBA3 (Os05g0460600), UniProt Q6L506, EC 3.5.4.25
  GTP + 4 H2O = 2,5-diamino-6-hydroxy-4-(5-phosphoribosylamino)-pyrimidine + formate + 2 phosphate + 3 H(+) [RHEA:23704]
  Cofactors: Zn(2+)
  Location: Plastid, chloroplast

Pathway: riboflavin biosynthesis (cofactor biosynthesis) in Oryza sativa subsp. japonica (Rice).
